Bone growth enabled by wrn Drer
GO-CAM causal activity model. Organism: Danio rerio.
Gene products: wrn

Activities in causal order:
1. activity of wrn [PMID 36114168]
   is causally upstream of or within step 2 (bone growth) [PMID 36114168]
2. bone growth
   occurs in: nucleus [PMID 36114168]